Pathway figure: Schematic diagram of the cytoplasmic and membrane steps of the peptidoglycan biosynthetic pathway
Paper: Resistance to antibiotics targeted to the bacterial cell wall. I Nikolaidis, et al. Protein Sci. 2014 Mar;23(3):243-259. PMC3945833, F1
Automatic matches of the figure's words to Homo sapiens gene names (unchecked): TRIM54, CAVIN4, PAEP

Caption: Schematic diagram of the cytoplasmic and membrane steps of the peptidoglycan biosynthetic pathway. The different domains of Mur enzymes are shown in shades of green. MurA and PBPs, which are the targets of antibiotics currently employed in hospital settings, are highlighted in red. OM, outer membrane; PS, periplasm; IM, inner membrane; C, cytoplasm.
